MNXR165580: nitrite reductase (cytochrome; ammonia-forming)

Reaction: nitrite + 6 Fe(II)-[cytochrome c] = 6 Fe(III)-[cytochrome c] + NH4(+) + 2 H2O
Not balanced or not checked.
Compounds:
- nitrite (MNXM107; chebi:16301), NO2, charge -1, SMILES O=N[O-]
- Fe(II)-[cytochrome c] (MNXM1090057; rheaG:10350)
- Fe(III)-[cytochrome c] (MNXM1090881; rheaG:14399)
- NH4(+) (MNXM729302; chebi:28938), H4N, charge 1, SMILES [H][N+]([H])([H])[H]
- H2O (WATER; mnx:WATER), H2O, charge 0, SMILES [H]O[H]
EC numbers: 1.7.2.2 (nitrite reductase (cytochrome; ammonia-forming))

The same reaction in each source database:
- Rhea 13089: 6 Fe(III)-[cytochrome c] + NH4(+) + 2 H2O = 6 Fe(II)-[cytochrome c] + nitrite + 8 H(+)
